Organism: Homo sapiens
Source: CORUM
Cell line: HEK-293 cells
Purification: coimmunoprecipitation
Reference: PMID 19661922

Subunits (2):
- GRK5 (G protein-coupled receptor kinase 5): G protein-coupled receptor kinase 5
- HTR4 (5-hydroxytryptamine receptor 4): 5-hydroxytryptamine receptor 4

Complex: GRK5-HTR4 complex
The G protein-independent 5-HT(4) receptor (5-HT(4)R)-operated Src/ERK (extracellular signal-regulated kinase) pathway, but not the G(s) pathway, is inhibited by GPCR kinase 5 (GRK5), physically associated with the proximal region of receptor' C-terminus in both human embryonic kidney (HEK)-293 cells and colliculi neurons. This inhibition required two sequences of events: the association of beta-arrestin1 to a phosphorylated serine/threonine cluster located within the receptor C-t domain and the phosphorylation, by GRK5, of beta-arrestin1 (at Ser(412)) bound to the receptor. Phosphorylated beta-arrestin1 in turn prevented activation of Src constitutively bound to 5-HT(4)Rs, a necessary step in receptor-stimulated ERK signalling (PMID: 19661922).
Functions: G protein-coupled receptor kinase activity; G protein-coupled receptor signaling pathway; serotonin receptor signaling pathway; regulation of ERK1 and ERK2 cascade
